ERK pathway signaling and outcomes in the M
Toll-Like Receptor 2-Dependent Extracellular Signal-Regulated Kinase Signaling in Mycobacterium tuberculosis-Infected Macrophages Drives Anti-Inflammatory Responses and Inhibits Th1 Polarization of Responding T Cells. Edward T. Richardson, et al. Infect Immun. 2015 Jun;83(6):2242-2254. PMC4432743, F8

Model of ERK pathway signaling and outcomes in the M. tuberculosis-regulated macrophage. TLR2 signaling represents a major macrophage-intrinsic signaling pathway in response to M. tuberculosis infection, and downstream ERK activation shapes the macrophage response to outcomes that favor establishment of latent M. tuberculosis infection. TLR2-ERK signaling drives macrophages to enhance IL-10 production and diminish IL-12 production. ERK signaling also promotes arginase 1 expression and inhibits expression of MHC-II and iNOS. These phenomena collectively result in reduced presentation of M. tuberculosis antigen to T cells, reduced stimulation of T cells into a Th1 polarization state, and reduced innate macrophage microbicidal mechanisms, such as NO elaboration. If ERK signaling is selectively blocked, M. tuberculosis infection of macrophages results in less expression of IL-10 or arginase 1; higher levels of IL-12, iNOS, and MHC-II; and enhanced Th1 polarization.

Text mining of the figure suggests these Homo sapiens genes: TLR2, ARG1, CD4
